cp (ZFIN:ZDB-GENE-010522-1)
Organism: Danio rerio
Type: Gene Ontology causal activity model

Other statements:
- cp (located in cytoplasm) [direct assay: PMID 25139857]
- cp (located in nucleus) [direct assay: PMID 25139857]